Biosynthesis of thebaine in Papaver somniferum

Organism: Papaver somniferum (NCBI taxon 3469)
Biosynthetic class: other ('Alkaloid')
Locus: MH011344.1, positions 78652-1013747
Annotation: completeness unknown, quality questionable.

Compounds
thebaine: C19H21NO3, 311.1521 Da; SMILES CN1CC[C@]23[C@@H]4C(=CC=C2[C@H]1CC5=C3C(=C(C=C5)OC)O4)OC

Genes, in cluster order
REPI1 (191 aa, + strand). predicted role: biosynthetic, additional; domains p450
REPI2 (190 aa, + strand). predicted role: biosynthetic, additional; domains p450
SalSyn1 (140 aa, + strand). predicted role: biosynthetic, additional; salutaridine synthase; domains p450
O-methyltransferase-1 (744 aa, + strand)
SalSyn2 (111 aa, + strand). predicted role: biosynthetic, additional; domains p450
O-methyltransferase-2 (13 aa, + strand)
SalAT2 (12 aa, - strand). salutaridinol 7-O-acetyltransferase
SalR2 (15 aa, + strand)
THS2 (20 aa, + strand). thebaine synthase 2
THS1 (127 aa, - strand)
SalR1 (6 aa, - strand)
SalAT1 (12 aa, + strand)

References: PMID 29807982